Pathway figure: mTOR/autophagy pathway: Sirolimus inhibits mTOR, leading to increased autophagy
Paper: Use of Sirolimus, an mTOR Inhibitor, to Treat Sarcoidosis in Multiple Systems. Liam McGuire, et al. J Cardiovasc Transl Res. 2025 Sep 25;18(6). PMC12701038, F2
Candidate Homo sapiens genes, from OCR of the figure and alias matching: TSC2, TSC1, RHEB, MTOR, ULK1
Candidate Mus musculus genes, from OCR of the figure and alias matching: Tsc2, Tsc1, Rheb, Mtor, Ulk1

Caption: mTOR/autophagy pathway: Sirolimus inhibits mTOR, leading to increased autophagy. PI3K phosphinositide 3-kinase, Akt serine/threonine kinase, TSC1/2 tuberous sclerosis complex 1/2, Rheb Ras homolog enriched in brain, ULK1 Unc-51-like autophagy-activating kinase [1, 24, 27]
